(Gal)2 (GalNAc)1 (Glc)1 (GlcNAc)1 (LFuc)1 (Cer)1
KEGG glycan G05666

[Properties]
- Mass: 1039 (Cer)
- Composition: (Gal)2 (GalNAc)1 (Glc)1 (GlcNAc)1 (LFuc)1 (Cer)1

[Cross-references]
- CCSD
- GlyTouCan: G99509IG
- JCGGDB: JCGG-STR001720
